Regulon: TyrR regulon
Species: Shewanella sp MR-7
Database: RegPrecise 3
Biological process: Amino acid utilization
Effector: Tyrosine; Phenylalanine
Regulator family: TyrR
Regulator locus tag: Shewmr7_2672
Regulog: TyrR - Shewanellaceae
Regulator type: Transcription factor
Regulation mode: activator
Size: 37 genes in 18 operons
Method: comparative genomics reconstruction; positions are relative to the first gene's start codon

Regulated operons:
- tdo-kyn. Site: GTGTAAATAAAAAGTGGCAT at -180 (score 4.5). Genes: tdo (Shewmr7_3725): tryptophan 2,3-dioxygenase; kyn (Shewmr7_3724): kynureninase (tryptophan degradation).
- emrD. Sites: GTGGCAATTAATTTTACCAG at -218 (score 4); GTGTAAGCTAAATTTTACAG at -152 (score 4.6). Genes: emrD (Shewmr7_2040): multidrug resistance protein D.
- pep3. Site: ATGGTAATTTTTAGTTACAA at -172 (score 4.2). Genes: pep3 (Shewmr7_0787): peptidase, M13 family.
- aroA. Sites: CTGGCAAAAAAGCCTGCCAA at -298 (score 3.9); TTGTAATCTTAACTTGACGC at -101 (score 4.5). Genes: aroA (Shewmr7_2056): 5-Enolpyruvylshikimate-3-phosphate synthase (EC 2.5.1.19).
- hmgC-hmgB. Sites: ATGTAACAGTATCGTTCCAC at -319 (score 3.8); ACGTAATGATTAGTTTACAA at -235 (score 4.4). Genes: hmgC (Shewmr7_2671): Fumarylacetoacetase (EC 3.7.1.2); hmgB (Shewmr7_2670): Maleylacetoacetate isomerase (EC 5.2.1.2).
- brnQ. Site: GTGTAAACATAGATTTGCAC at -106 (score 5.1). Genes: brnQ (Shewmr7_3229): Branched-chain amino acid transport system carrier protein.
- liuR-liuA-liuB-liuC-liuD-liuE-liuF-liuG. Site: GTGGCAACAAGAATTGACAA at -105 (score 4.6). Genes: liuR (Shewmr7_2393): Predicted transcriptional regulator LiuR of leucine degradation pathway, MerR family; liuA (Shewmr7_2394): Isovaleryl-CoA dehydrogenase (EC 1.3.99.10); liuB (Shewmr7_2395): Methylcrotonyl-CoA carboxylase carboxyl transferase subunit (EC 6.4.1.4); liuC (Shewmr7_2396): Methylglutaconyl-CoA hydratase (EC 4.2.1.18); liuD (Shewmr7_2397): Methylcrotonyl-CoA carboxylase biotin-containing subunit (EC 6.4.1.4); liuE (Shewmr7_2398): Hydroxymethylglutaryl-CoA lyase (EC 4.1.3.4); liuF (Shewmr7_2399): Succinyl-CoA:3-ketoacid-coenzyme A transferase subunit A (EC 2.8.3.5); liuG (Shewmr7_2400): Succinyl-CoA:3-ketoacid-coenzyme A transferase subunit B (EC 2.8.3.5).
- putA. Site: TTGTCAATTGAGCGTTACAT at -197 (score 4.6). Genes: putA (Shewmr7_0850): Proline dehydrogenase (EC 1.5.99.8) (Proline oxidase) / Delta-1-pyrroline-5-carboxylate dehydrogenase (EC 1.5.1.12).
- tyrR. Site: CTGTAAACTAGACTTGCCAC at -205 (score 4.7). Genes: tyrR (Shewmr7_2672): Transcriptional regulator of aromatic amino acid biosynthesis.
- aceB-aceA. Site: CTGTACATTTAAATTTTCAG at -372 (score 3.8). Genes: aceB (Shewmr7_2845): Malate synthase (EC 2.3.3.9); aceA (Shewmr7_2844): Isocitrate lyase (EC 4.1.3.1).
- aprE2. Site: TTGTCATTCTTTGTTTACAG at -189 (score 4.6). Genes: aprE2 (Shewmr7_2637): Cold-active alkaline serine protease (EC 3.4.21.62).
- ldh. Site: GTGGAAAGCTAGATTGCCAC at -154 (score 5.2). Genes: ldh (Shewmr7_1673): Leucine dehydrogenase (EC 1.4.1.9).
- aprE. Site: TTTGAAATTAATCATTCCAA at -357 (score 3.9). Genes: aprE (Shewmr7_1455): Alkaline serine protease.
- mdeA. Site: ATGTAACAACTTAGTTACAG at -208 (score 3.9). Genes: mdeA (Shewmr7_2545): Methionine gamma-lyase (EC 4.4.1.11).
- phhA-phhB. Site: TTGTAATATTTGCTTTACGT at -122 (score 4.4). Genes: phhA (Shewmr7_2674): Phenylalanine-4-hydroxylase (EC 1.14.16.1); phhB (Shewmr7_2673): Pterin-4-alpha-carbinolamine dehydratase (EC 4.2.1.96).
- ivdA-ivdB-ivdC-ivdD-ivdE-ivdF-ivdG. Site: CTGTAAATCCTGACTGACAA at -159 (score 4.4). Genes: ivdA (Shewmr7_2664): 3-ketoacyl-CoA thiolase [isoleucine degradation] (EC 2.3.1.16); ivdB (Shewmr7_2663): Methylmalonate-semialdehyde dehydrogenase (EC 1.2.1.27); ivdC (Shewmr7_2662): Branched-chain acyl-CoA dehydrogenase (EC 1.3.99.12); ivdD (Shewmr7_2661): Enoyl-CoA hydratase [valine degradation] (EC 4.2.1.17) / Enoyl-CoA hydratase [isoleucine degradation] (EC 4.2.1.17); ivdE (Shewmr7_2660): 3-hydroxyisobutyryl-CoA hydrolase (EC 3.1.2.4); ivdF (Shewmr7_2659): 3-hydroxyisobutyrate dehydrogenase (EC 1.1.1.31); ivdG (Shewmr7_2658): 3-hydroxyacyl-CoA dehydrogenase [isoleucine degradation] (EC 1.1.1.35).
- bkdA1-bkdA2-bkdB. Site: TTGTAAAGCATTATATACAT at -160 (score 4.8). Genes: bkdA1 (Shewmr7_1947): Branched-chain alpha-keto acid dehydrogenase, E1 component, alpha subunit (EC 1.2.4.4); bkdA2 (Shewmr7_1948): Branched-chain alpha-keto acid dehydrogenase, E1 component, beta subunit (EC 1.2.4.4); bkdB (Shewmr7_1949): Dihydrolipoamide acyltransferase component of branched-chain alpha-keto acid dehydrogenase complex (EC 2.3.1.168).
- tyrB. Site: TTGGCAGGCTTTTTTGCCAG at -155 (score 3.9). Genes: tyrB (Shewmr7_2057): Tyrosine aminotransferase (EC 2.6.1.42).
